Organism: Bacillus subtilis 168
Source: SubtiWiki

Genes in order:
1. fruR (BSU_14380): transcription repressor
2. fruK (BSU_14390): fructose-1-phosphate kinase
3. fruA (BSU_14400): fructose-specific PTS, EIIABC

Repressed by: fruR

Operon: fruR to fruA operon
